# phycocyanin-associated rod linker protein
KEGG ortholog K02286
Symbol: cpcC

[Pathways]
  Photosynthesis - antenna proteins (map00196)
  Metabolic pathways (map01100)

[Functional classification]
  KEGG Orthology (KO) > Brite Hierarchies > Protein families: metabolism > Photosynthesis proteins
  Photosynthesis proteins > Antenna proteins > Phycobilisome - Cyanobacteria, Red alga [OT] > Phycocyanin (PC)

[Genes in model organisms]
  Synechocystis sp. PCC 6803: cpcC
